# CKM (creatine kinase M-type-like)

Organism: Gallus gallus
Source: PhosphoSitePlus kinase-substrate dataset
Notation: residue and position, then seven residues on each side, with modifiable residues in lower case

Substrates (1):
- LOC107051134 (creatine kinase M-type-like): S285 GYILtCPsNLGtGLR in ATP-gua_Ptrans (in vitro); T282 EHLGYILtCPsNLGt in ATP-gua_Ptrans (in vitro); T289 tCPsNLGtGLRGGVH in ATP-gua_Ptrans (in vitro)
